MNXR136900: acyl-acp hydrolase (c18:0)

Reaction: octadecanoate (MNXM236) + ACP (MNXM740696) = octadenoyl-acp (MNXM6365) + H2O (WATER)
Not balanced or not checked.
Compounds:
- octadecanoate (MNXM236; chebi:25629), C18H35O2, charge -1, SMILES CCCCCCCCCCCCCCCCCC(=O)[O-]
- ACP (MNXM740696; seedM:cpd11493)
- octadenoyl-acp (MNXM6365; seedM:cpd16629)
- H2O (WATER; mnx:WATER), H2O, charge 0, SMILES [H]O[H]

The same reaction in each source database:
- ModelSEED rxn12323 (acyl-acp hydrolase (c18:0); C18:0-ACP-HYDROLASE-RXN): H2O + octadenoyl-acp = ocdca + ACP
